Organism: Granulibacter bethesdensis (strain ATCC BAA-1260 / CGDNIH1)

Member: Phosphate acyltransferase, gene plsX (GbCGDNIH1_1013), UniProt Q0BTE1, EC 2.3.1.274
  a fatty acyl-[ACP] + phosphate = an acyl phosphate + holo-[ACP] [RHEA:42292]
  Location: Cytoplasm
  Evidence for the pathway: by sequence model
Member: Glycerol-3-phosphate acyltransferase, gene plsY (GbCGDNIH1_0806), UniProt Q0BTZ8, EC 2.3.1.275
  an acyl phosphate + sn-glycerol 3-phosphate = a 1-acyl-sn-glycero-3-phosphate + phosphate [RHEA:34075]
  Location: Cell inner membrane; Multi-pass membrane protein
  Function: Catalyzes the transfer of an acyl group from acyl-phosphate (acyl-PO(4)) to glycerol-3-phosphate (G3P) to form lysophosphatidic acid (LPA). This enzyme utilizes acyl-phosphate as fatty acyl donor, but not acyl-CoA or acyl-ACP.
  Evidence for the pathway: by sequence model

Pathway: phospholipid metabolism (lipid metabolism) in Granulibacter bethesdensis (strain ATCC BAA-1260 / CGDNIH1).
